Automatic matches of the figure's words to Homo sapiens gene names (unchecked): SMO, SUFU, KIF7, GLI3, GLI2

Caption: Outlook on primary cilia and Hedgehog signalling pathway []. In the absence of a Hh ligand, GLI is phosphorylated by PKA, GSK3β, and CK1, leading to GLI repressor formation and arrest of the pathway. When Hh ligands are present, Smoothened is phosphorylated, SUFU inhibition is removed, and the GLI activator induces targeted genes transcription.
Paper: Novel Approaches in Non-Melanoma Skin Cancers—A Focus on Hedgehog Pathway in Basal Cell Carcinoma (BCC). Paulina Chmiel, et al. Cells. 2022 Oct;11(20):3210. PMC9601130, F1
Pathway figure: Novel Approaches in Non-Melanoma Skin Cancers—A Focus on Hedgehog Pathway in Basal Cell Carcinoma (BCC)
